Pathway: glycolysis
Organism: Cupriavidus taiwanensis (strain DSM 17343 / BCRC 17206 / CCUG 44338 / CIP 107171 / LMG 19424 / R1) (Ralstonia taiwanensis (strain LMG 19424))

Class: Carbohydrate degradation

Sub-pathway: D-glyceraldehyde 3-phosphate and glycerone phosphate from D-glucose
Step 2 of 4: Glucose-6-phosphate isomerase, gene pgi (RALTA_A1441), UniProt B3R508, EC 5.3.1.9
  alpha-D-glucose 6-phosphate = beta-D-fructose 6-phosphate [RHEA:11816]
  Location: Cytoplasm
  Evidence for the pathway: by sequence model

Sub-pathway: D-glyceraldehyde 3-phosphate from glycerone phosphate
Step 1 of 1: Triosephosphate isomerase, gene tpiA (RALTA_A1032), UniProt B3R3W5, EC 5.3.1.1
  D-glyceraldehyde 3-phosphate = dihydroxyacetone phosphate [RHEA:18585]
  Location: Cytoplasm
  Function: Involved in the gluconeogenesis. Catalyzes stereospecifically the conversion of dihydroxyacetone phosphate (DHAP) to D-glyceraldehyde-3-phosphate (G3P).
  Evidence for the pathway: by sequence model

Sub-pathway: pyruvate from D-glyceraldehyde 3-phosphate
Step 3 of 5: 2,3-bisphosphoglycerate-dependent phosphoglycerate mutase, gene gpmA (RALTA_A0276), UniProt B2AGP7, EC 5.4.2.11
  (2R)-2-phosphoglycerate = (2R)-3-phosphoglycerate [RHEA:15901]
  Function: Catalyzes the interconversion of 2-phosphoglycerate and 3-phosphoglycerate.
  Evidence for the pathway: by sequence model
Step 4 of 5: Enolase, gene eno (RALTA_A1168), UniProt B3R499, EC 4.2.1.11
  (2R)-2-phosphoglycerate = phosphoenolpyruvate + H2O [RHEA:10164]
  Cofactors: Mg(2+)
  Location: Cytoplasm. Secreted. Cell surface
  Function: Catalyzes the reversible conversion of 2-phosphoglycerate (2-PG) into phosphoenolpyruvate (PEP). It is essential for the degradation of carbohydrates via glycolysis.
  Evidence for the pathway: by sequence model
